Organism: Homo sapiens
Source: ICELLNET, functional category of intercellular communication
Parent category: receptor

Members (14):
- ACVR1, ACVR1B, ACVR1C, ACVR2A, ACVR2B, ACVRL1, AMHR2, BMPR1A, BMPR1B, BMPR2, GFRAL, SCD5, TGFBR1, TGFBR2

Category: cytokine tgf